The Bilirubin Transporter (BRT) Family (TC 2.A.65)

Transporter Classification Database family. Class 2: Electrochemical Potential-driven Transporters; subclass 2.A: Porters (uniporters, symporters, antiporters).

The BRT family consists of a single protein, the 'bilitranslocase', a hepatic plasma membrane bilirubin transporter involved in the uptake of bilirubin and other organic anions from the blood into liver cells. The protein contains a bilirubin-binding motif, and it binds bilirubin with exceptionally high affinity (2 nM) (Battiston et al., 1998). This motif is also present in α-phycocyanines, biliproteins present in cyanobacteria. BRT also takes up a variety of cholephilic organic anions such as bromosulphophthalein (BSP), the related phthalein thymol blue, the antibiotic, rifamycin, and the vitamin precursor, nicotinic acid (Župerl et al., 2011). Sulfobromophthalein has been shown to be transported electrogenically (Passamonti et al., 2005). The carrier may exist in two interchangeable forms with high (5 μM for BSP) and low (37 μM for BSP) affinities for its substrates. Phenylmethylsulfonyl fluoride inactivates bilitranslocase (Passamonti et al., 1999).

The bilitranslocase exhibits 3-5 peaks of hydrophobicity, each of a length sufficient to pass through the membrane as an α-helix. The first is a 'certain' transmembrane α-helix spanner (TMS) according to the TopPred program, and the amphipathicity of two more have been reported (Choudhury et al. 2013). The topology is therefore uncertain. The rat bilitranslocase shows sequence similarity with no other protein in the NCBI database as of July 2012, not even in mice or humans. However, it may be more wide spread (Petrussa et al., 2010). One of the putative TMSs has been shown to be α-helical (Perdih et al., 2012). Rat liver shows increased expression of bilitranslocase from animals with obstructive cholestasis (Brandoni et al., 2010). Bilitranslocase mediates the uptake of some flavenoids such as cyanidin-3-glucoside which may have a protective effect against oxidative stress (Ziberna et al., 2012).

The presumed transport reaction catalyzed by bilitranslocase is: Bilirubin (out) + nNa+ (out) → bilirubin (in) + nNa+ (in)